Target: PCDH9
Organism: Homo sapiens
Identifier: Q9HC56
Protein name: Protocadherin-9

Regulation collected from pathway and interaction resources:
MYC (Myc proto-oncogene protein) inhibits PCDH9 [SPIKE; PMID 17093053]
AR (Androgen receptor) regulates transcription of PCDH9 [HTRIdb; PMID 20610535]
FOXP3 (Forkhead box protein P3) regulates transcription of PCDH9 [HTRIdb; PMID 20554955]
PRDM14 (PR domain zinc finger protein 14) regulates transcription of PCDH9 [HOCOMOCO, PAZAR, DoRothEA confidence C; PMID 20953172]
hsa-miR-1260b targets the mRNA of PCDH9 [miRTarBase; PMID 32523124]

Intercellular roles and location: adhesion, cell adhesion, cell surface, intracellular, plasma membrane, plasma membrane transmembrane, transmembrane, transmembrane predicted